Pathway: L-cysteine biosynthesis
Organism: Enterococcus italicus (strain DSM 15952 / CCUG 50447 / LMG 22039 / TP 1.5)

Class: Amino-acid biosynthesis

Member: N-acetyl-S-(2-succino)cysteine lyase, gene purB, UniProt E6LDH5, EC 4.3.2.-
  N-acetyl-S-(2-succino)-L-cysteine => N-acetyl-L-cysteine + fumarate [RHEA:76543] PMID:36309089
  Evidence for the pathway: curator inference (PMID:36309089)
